Pathway figure: Mammalian RNA-dependent mRNA amplification is enabled by the integrated stress response
Paper: Alzheimer’s Is a Multiform Disease of Sustained Neuronal Integrated Stress Response Driven by the C99 Fragment Generated Independently of AβPP; Proteolytic Production of Aβ Is Suppressed in AD-Affected Neurons: Evolution of a Theory. Vladimir Volloch, et al. Int J Mol Sci. 2025 May;26(9). PMC12073115, F4
Possible Homo sapiens genes, matched automatically to the figure's text: ATF4, ATF5, ELF2, OMA1, DELE1

Caption: Mammalian RNA-dependent mRNA amplification is enabled by the integrated stress response. Distinct stressors selectively named in the Figure activate, in a stressor-specific manner, a subset (one or more) of eIF2α kinases: PKR, GCN2, PERK, and HRI; the activation process entails autophosphorylation and dimerization of the kinases. When activated, kinases phosphorylate eIF2α at its Ser51 residue; this is the event, which integrates a multitude of signaling pathways into a single outcome; it is the essence of the integrated stress response pathway. When elicited, the ISR radically rearranges the transcriptional and translational landscapes of the cell. Global cellular protein production is severely inhibited, primarily through suppression of cap-dependent initiation of translation. Concurrently, the ISR activates cap-independent translation of a small set of selected mRNA species, including those that encode various transcription factors. Among the proteins whose production was enabled by the ISR are essential components of RdRp, not present under regular, non-ISR, conditions. Thus, ISR enables the operation of the mammalian RNA-dependent RNA amplification pathway
